2 reactions in ModelSEED biochemistry, ordered through shared intermediates.

1. Glycine + L-Arginine <=> Ornithine + Glycocyamine
  L-Arginine:glycine amidinotransferase, rxn00404; EC 2.1.4.1; dG'0 -0.1 +/- 0.0 kcal/mol (openTECR)
2. S-Adenosyl-homocysteine + H+ + Creatine => S-Adenosyl-L-methionine + Glycocyamine
  S-Adenosyl-L-methionine:guanidinoacetate N-methyltransferase, rxn01373; EC 2.1.1.2

Name of this MetaCyc pathway: creatine biosynthesis
Classes: Glycine Degradation; Amine and Polyamine Biosynthesis; Proteinogenic Amino Acid Degradation; Amino Acid Degradation; Degradation/Utilization/Assimilation